Curated chemical-gene interactions, Comparative Toxicogenomics Database
Organism: Homo sapiens

The compound results in increased phosphorylation of protein:
- ATM, CDKN1A, CHEK1, CHEK2, H2AX, TP53 (PMID 27923599)

The compound results in decreased expression of protein:
- CCND1, CCNE2, CDK1, CDK2, CDK6 (PMID 27923599)

The compound results in increased expression of protein:
- BAX (PMID 27923599)

Effects on cell and tissue processes:
- the compound results in increased apoptotic process, in Skin, Cell Line, Transformed (PMID 27923599)
- the compound results in decreased cell-abiotic substrate adhesion, in Skin, Cell Line, Transformed (PMID 27923599)
- the compound results in decreased cell population proliferation, in Skin, Cell Line, Transformed (PMID 27923599)
- the compound results in increased chromatin remodeling, in Skin, Cell Line, Transformed (PMID 27923599)
- the compound results in increased negative regulation of mitotic cell cycle, in Skin, Cell Line, Transformed (PMID 27923599)

Compound: liposomal doxorubicin (MeSH C506643)
